Enzyme pathway diagram illustrating where we observed differences in metabolic enzyme activity and myoglobin content in high-altitude waterfowl compared to their close low-altitude relatives
Convergent changes in muscle metabolism depend on duration of high-altitude ancestry across Andean waterfowl. Neal J Dawson, et al. eLife. 2020;9:e56259. PMC7494360, F1

In addition to the observed increases in myoglobin content, increases in the activities of hexokinase, ATP synthase, HOAD, and complex II (succinate dehydrogenase), and decreases in activities of pyruvate kinase, lactate dehydrogenase, creatine kinase and complex IV (cytochrome c oxidase), we observed no changes in activity for the enzymes citrate synthase, isocitrate dehydrogenase, malate dehydrogenase, complex I (NADH-ubiquinone oxidoreductase), and adenylate kinase.
